Pathway maps showing changes in gene expression for tumour necrosis factor receptor-associated periodic syndrome (TRAPS) patients compared with healthy volunteers and for patients with TRAPS with canakinumab treatment compared with baseline
Canakinumab reverses overexpression of inflammatory response genes in tumour necrosis factor receptor-associated periodic syndrome. Rebecca Torene, et al. Ann Rheum Dis. 2017 Jan;76(1):303-309. PMC5264306, F1

Pathway maps showing changes in gene expression for tumour necrosis factor receptor-associated periodic syndrome (TRAPS) patients compared with healthy volunteers and for patients with TRAPS with canakinumab treatment compared with baseline. (A) Immune response TLR signalling. (B) Immune response IL-1 signalling. (C) Apoptosis and survival: endoplasmic reticulum stress response. (D) Autophagy. Next to each differentially expressed gene, a small icon representing a thermometer can be seen. The thermometers marked as ‘1’ reflect transcriptional levels at baseline relative to healthy subjects, while the ones marked as ‘2’ reflect changes post-treatment. Downregulation is indicated by a blue thermometer, while upregulation is marked by a red thermometer, with the level of dysregulation proportional to the length of the colour in the thermometer. Transcripts with a fold change of 1.4 or better are shown in solid black boxes, while those with a fold change between 1.3 and 1.4 are shown in dashed black boxes. Even though many of the fold changes in the pathway maps are lower than 1.4, the directionality of the dysregulation is consistently opposite between patients with TRAPS at baseline versus healthy subjects and in postcanakinumab-treated patients versus precanakinumab-treated patients. This lends support to the interpretation that these transcriptional changes are disease and treatment induced, respectively. In some of the cases, the transcripts are seen to be upregulated in the post-treatment contrast, but there is no thermometer denoted for the disease versus healthy contrast. In many of these cases, the fold change is in the opposite direction, but the absolute value is <1.3.
